Data on one enzyme class from the literature (BRENDA) (part 2 of 3)
Reaction: L-quinate + NAD(P)+ = 3-dehydroquinate + NAD(P)H + H+
Natural substrates and products in Solanum lycopersicum: quinate + NAD+ <=> 3-dehydroquinate + NADH + H+ [Gritsunov 2018]; quinate + NADP+ <=> 3-dehydroquinate + NADPH + H+ [Gritsunov 2018]; shikimate + NAD+ <=> 3-dehydroshikimate + NADH + H+ [Gritsunov 2018]; shikimate + NADP+ <=> 3-dehydroshikimate + NADPH + H+ [Gritsunov 2018]
Substrates and products in Solanum lycopersicum: NAD+-utilizing QDHs are more active with quinate than with shikimate [Gritsunov 2018]
Cofactors in Solanum lycopersicum: NAD+ [Gritsunov 2018]; NADH [Gritsunov 2018]; NADP+ [Gritsunov 2018]; NADPH [Gritsunov 2018]
KM in Solanum lycopersicum: 0.185 mM for quinate (with NAD+, pH and temperature not specified in the publication) [Gritsunov 2018]; 0.185 mM for quinate (with NADP+, pH and temperature not specified in the publication) [Gritsunov 2018]; 0.519 mM for NAD+ (with shikimate, pH and temperature not specified in the publication) [Gritsunov 2018]; 0.519 mM for NADP+ (with shikimate, pH and temperature not specified in the publication) [Gritsunov 2018]; 0.635 mM for NAD+ (with quinate, pH and temperature not specified in the publication) [Gritsunov 2018]; 0.635 mM for NADP+ (with quinate, pH and temperature not specified in the publication) [Gritsunov 2018]
kcat in Solanum lycopersicum: 0.74 s-1 for NAD+ (with shikimate, pH and temperature not specified in the publication) [Gritsunov 2018]; 9.4 s-1 for quinate (with NAD+, pH and temperature not specified in the publication) [Gritsunov 2018]; 10.5 s-1 for NAD+ (with quinate, pH and temperature not specified in the publication) [Gritsunov 2018]
kcat/KM in Solanum lycopersicum: 1.43 mM-1 s-1 for NAD+ (with shikimate, pH and temperature not specified in the publication) [Gritsunov 2018]; 16.5 mM-1 s-1 for NAD+ (with quinate, pH and temperature not specified in the publication) [Gritsunov 2018]; 50.8 mM-1 s-1 for quinate (with NAD+, pH and temperature not specified in the publication) [Gritsunov 2018]
Function in Solanum lycopersicum: evolution (plant QDHs arose directly from bifunctional dehydroquinate dehydratase-shikimate dehydrogenases (DHQD-SDHs) through different convergent evolutionary events, detailed phylogenetic analysis, overview. Eudicot and conifer QDHs arose early in vascular plant evolution whereas Brassicaceae QDHs emerged late, process of recurrent evolution of QDH. This family of proteins independently evolved NAD+ and NADP+ specificity in eudicots. The acquisition of QDH activity by these proteins is accompanied by the inactivation or functional evolution of the DHQD domain, as verified by enzyme activity assays and as reflected in the loss of key DHQD active site residues) [Gritsunov 2018]; only four amino acid residues likely to contribute to specificity for one substrate instead of the other, namely S336, S338, T381 and Y550, all of which would be in the direct vicinity of the quinate C1-hydroxyl. Amino acid S336 has previously been shown by mutational analysis to be critical for shikimate binding. The size of the amino acid side chain at position 381 is a key determinant of substrate specificity [Gritsunov 2018]
Localisation in Solanum lycopersicum: chloroplast (the NADP+-specific DHQD-QDH from this plant contains a predicted chloroplast-targeting peptide) [Gritsunov 2018]
Source tissue in Solanum lycopersicum: flower [Gritsunov 2018]; fruit [Gritsunov 2018]; leaf [Gritsunov 2018]; the gene for the NAD+-dependent enzyme shows higher expression in the roots in the later stages of Solanum lycopersicum fruit development and especially during fruit ripening. Unique expression profiles imply that QDH genes for NAD+- and NADP+-specific enzymes, gene expression analysis [Gritsunov 2018]; the NADP+-specific enzyme shows higher expression levels in green tissues, including leaves, green stems and flowers and during the early stages of fruit development, gene expression analysis. The unique expression profiles imply that QDH genes for NAD+- and NADP+-specific enzymes are likely to have distinct physiological roles [Gritsunov 2018]; root [Gritsunov 2018]; stem (green) [Gritsunov 2018]
Cloning in Solanum lycopersicum: gene expression analysis, phylogenetic analysis [Gritsunov 2018]
Reaction and mechanism in Rhodococcus rhodochrous: L-quinate + NAD(P)+ = 3-dehydroquinate + NAD(P)H + H+ (stereospecificity) [Bruce 1990]; shikimate + NAD(P)+ = 3-dehydroshikimate + NAD(P)H + H+ (stereospecificity) [Bruce 1990]
Natural substrates and products in Rhodococcus rhodochrous: initial enzyme of the hydroaromatic pathway [Bruce 1990]
Substrates and products in Rhodococcus rhodochrous: dihydroshikimate + NAD+ <=> (1S,3R,4S)-3,4-dihydroxy-5-oxocyclohexanecarboxylic acid + NADH + H+ (highly stereospecific with regard to hydroaromatic substrates, oxidizes only the axial hydroxyl group at C-3 of the (-)-enantiomer, 38% of the activity with (-)-quinate; product: (-)-enantiomer, reverse reaction: 3.3fold higher activity than with (-)-3-dehydroquinate) [Bruce 1990]; L-quinate + 3-acetylpyridine adenine dinucleotide -> 3-dehydroquinate + ? (67% of the activity with NAD+) [Bruce 1990]; L-quinate + beta-NAD+ <=> 3-dehydroquinate + beta-NADH + H+ (highly stereospecific with regard to hydroaromatic substrates, oxidizes only the axial hydroxyl group at C-3 of the (-)-enantiomer, a single enzyme with both quinate and shikimate dehydrogenase activity; product: (-)-enantiomer, reverse reaction: lower activity than with t-4,c-5-dihydroxy-3-oxocyclohexane-c-1-carboxylate or 4-hydroxy-3-oxocyclohexane-c-1-carboxylate) [Bruce 1990]; L-quinate + NADP+ -> 3-dehydroquinate + NADPH + H+ (0.3% of the activity with NAD+) [Bruce 1990]; L-quinate + nicotinamide 1,N6-ethenoadenine dinucleotide -> 3-dehydroquinate + ? (69% of the activity with NAD+) [Bruce 1990]; L-quinate + nicotinamide hypoxanthine dinucleotide -> 3-dehydroquinate + ? (1.3fold higher activity than with NAD+) [Bruce 1990]; L-quinate + oxidized nicotinamide 1,N6-ethanoadenine dinucleotide <=> 3-dehydroquinate + reduced nicotinamide 1,N6-ethanoadenine dinucleotide (69% activity compared to NAD+) [Bruce 1990]; substrate specificity, enzyme is highly stereospecific with regard to hydroaromatic substrates, oxidizing only the axial hydroxyl group at C-3 of (-)-enantiomer of quinate, shikimate, dihydroshikimate and t-3,t-4-dihydroxycyclohexane-c-1-carboxylate, enzyme shows activity with several NAD+ analogues, reverse reaction: not 4-hydroxy-3-oxocyclohex-4-ene-c-1-carboxylate, not: alpha-NAD+, beta-NMN or nicotinic acid dinucleotide [Bruce 1990]; shikimate + NAD+ <=> 3-dehydroshikimate + NADH + H+ (highly stereospecific with regard to hydroaromatic substrates, oxidizes only the axial hydroxyl group at C-3 of the (-)-enantiomer, a single enzyme with both quinate and shikimate dehydrogenase activity, 72% of the activity with (-)-quinate; product: (-)-enantiomer, reverse reaction: 15% of the activity with (-)-3-dehydroquinate) [Bruce 1990]; t-3,t-4-dihydroxycyclohexane-c-1-carboxylate + NAD+ <=> 4-hydroxy-3-oxocyclohexane-c-1-carboxylate + NADH + H+ (highly stereospecific with regard to hydroaromatic substrates, oxidizes only the axial hydroxyl group at C-3 of the (-)-enantiomer, 44% of the activity with (-)-quinate; product: (-)-isomer, reverse reaction: 2.2fold higher activity than with (-)-3-dehydroquinate) [Bruce 1990]
Substrates and products in Rhodococcus rhodochrous: t-3-hydroxy-4-oxocyclohexane-c-1-carboxylate + NAD+ -> ? (6% of the activity with (-)-quinate) [Bruce 1990]
Cofactors in Rhodococcus rhodochrous: 3-acetylpyridine adenine dinucleotide (67% of the activity with NAD+) [Bruce 1990]; absolute requirement for a nicotinamide nucleotide cofactor for the oxidation of quinate or shikimate, cofactor specificity, not: alpha-NAD+, beta-NMN or nicotinic acid dinucleotide [Bruce 1990]; NAD+ [Bruce 1990]; NADH [Bruce 1990]; NADP+ (0.3% of the activity with NAD+) [Bruce 1990]; nicotinamide 1,N6-ethenoadenine dinucleotide (69% of the activity with NAD+) [Bruce 1990]; nicotinamide hypoxanthine dinucleotide (1.3fold higher activity than with NAD+) [Bruce 1990]
KM in Rhodococcus rhodochrous: 0.15 mM for beta-NAD+ (pH 10, cosubstrate (-)-quinate) [Bruce 1990]; 0.48 mM for nicotinamide hypoxanthine dinucleotide (pH 10, cosubstrate (-)-quinate) [Bruce 1990]; 0.51 mM for oxidized nicotinamide 1,N6-ethanoadenine dinucleotide (pH 10, cosubstrate (-)-quinate) [Bruce 1990]; 0.65 mM for 3-acetylpyridine adenine dinucleotide (pH 10, cosubstrate (-)-quinate) [Bruce 1990]; 2.47 mM for t-3,t-4-dihydroxycyclohexane-c-1-carboxylate (pH 10, (-)-enantiomer, cosubstrate NAD+) [Bruce 1990]; 2.56 mM for dihydroshikimate (pH 10, (-)-enantiomer, cosubstrate NAD+) [Bruce 1990]; 2.95 mM for L-quinate (pH 10, (-)-enantiomer, cosubstrate NAD+) [Bruce 1990]; 5.25 mM for shikimate (pH 10, (-)-enantiomer, cosubstrate NAD+) [Bruce 1990]
Subunits in Rhodococcus rhodochrous: monomer (1 * 31500, SDS-PAGE) [Bruce 1990]
Molecular weight in Rhodococcus rhodochrous: 31500 Da (1 * 31500, SDS-PAGE) [Bruce 1990]; 44000 Da (gel filtration) [Bruce 1990]
pH optimum in Rhodococcus rhodochrous: 7.5 (reduction reaction, assay at) [Bruce 1990]; 10 (oxidation reaction, quinate or shikimate as substrates, 50 mM glycine-KOH) [Bruce 1990]
pH range in Rhodococcus rhodochrous: 7-8.5 (the rate of activity decreases more rapidly, maximal 25% at pH 7.5, at pH values from 8.5 to 7 when shikimate rather than quinate is used as substrate) [Bruce 1990]
Thermal stability in Rhodococcus rhodochrous: 45 °C (t1/2: 1.85 min) [Bruce 1990]
Purification in Rhodococcus rhodochrous: 188fold [Bruce 1990]
Natural substrates and products in Pinus taeda: 3-dehydroquinate + NADPH + H+ -> L-quinate + NADP+ (may be responsible for the synthesis of quinic acid from the intermediate compound of the shikimate pathway, dehydroquinic acid) [Ossipov 2000]; L-quinate + NAD+ <=> 3-dehydroquinate + NADH + H+ [Carrington 2018]; L-quinate + NADP+ <=> 3-dehydroquinate + NADPH + H+ [Carrington 2018]; shikimate + NAD+ <=> 3-dehydroshikimate + NADH + H+ [Carrington 2018]; shikimate + NADP+ <=> 3-dehydroshikimate + NADPH + H+ [Carrington 2018]
Substrates and products in Pinus taeda: L-quinate + NADP+ <=> 3-dehydroquinate + NADPH + H+ (both quinate and shikimate dehydrogenase activities are catalyzed by a single broad-specificity quinate (shikimate) dehydrogenase with a common substrate binding site, the velocity is 2fold greater with quinate than with shikimate) [Ossipov 2000]; shikimate + NADP+ <=> 3-dehydroshikimate + NADPH + H+ (both quinate and shikimate dehydrogenase activities are catalyzed by a single broad-specificity quinate (shikimate) dehydrogenase with a common substrate binding site, the velocity is 2fold lower with shikimate than with quinate) [Ossipov 2000]; enzyme PintaQDH reacts equally well with both shikimate and quinate [Carrington 2018]
Cofactors in Pinus taeda: NADP+ [Ossipov 2000, Carrington 2018]; NADPH [Ossipov 2000, Carrington 2018]; NAD+ [Carrington 2018]; NADH [Carrington 2018]
Inhibitors (-) in Pinus taeda: L-quinate (competitive inhibitor with respect to shikimate) [Ossipov 2000]; shikimate (competitive inhibitor with respect to L-quinate) [Ossipov 2000]
KM in Pinus taeda: 0.001 mM for NADP+ (pH 10, 20°C, cosubstrate shikimate, both forms of quinate (shikimate) dehydrogenase) [Ossipov 2000]; 0.005-0.012 mM for NADPH (pH 10, 20°C, cosubstrate dehydroquinate, both forms of quinate (shikimate) dehydrogenase) [Ossipov 2000]; 0.007 mM for NADP+ (pH 10, 20°C, cosubstrate L-quinate, both forms of quinate (shikimate) dehydrogenase) [Ossipov 2000]; 0.7-0.8 mM for shikimate (pH 10, 20°C, cosubstrate NADP+, both forms of quinate (shikimate) dehydrogenase) [Ossipov 2000]; 1 mM for dehydroquinate (pH 10, 20°C, cosubstrate NADPH, form P1 of quinate (shikimate) dehydrogenase) [Ossipov 2000]; 3.4-3.6 mM for L-quinate (pH 10, 20°C, cosubstrate NADP+, both forms of quinate (shikimate) dehydrogenase) [Ossipov 2000]; 5.3 mM for dehydroquinate (pH 10, 20°C, cosubstrate NADPH, form P2 of quinate (shikimate) dehydrogenase) [Ossipov 2000]; Michaelis-Menten kinetics [Carrington 2018]; 0.677 mM for L-quinate (pH and temperature not specified in the publication, enzyme PintaQDH with NADP+) [Carrington 2018]; 0.82 mM for shikimate (pH and temperature not specified in the publication, enzyme PintaQDH with NADP+) [Carrington 2018]
Function in Pinus taeda: evolution (the enzyme belongs to the QDH family, phylogenetic reconstruction of the SDH/QDH gene family across land plants, overview. SDH and QDH belong to the same gene family, which diverged into two phylogenetic clades after a defining gene duplication just prior to the angiosperm/gymnosperm split. Non-seed plants that diverged before this duplication harbour only a single gene of this family. Extant representatives from the chlorophytes (Chlamydomonas reinhardtii), bryophytes (Physcomitrella patens) and lycophytes (Selaginella moellendorfii) encoded almost exclusively SDH activity in vitro. A reconstructed ancestral sequence representing the node just prior to the gene duplication also encoded SDH activity. Quinate dehydrogenase activity was gained only in seed plants following gene duplication. Quinate dehydrogenases of gymnosperms, e.g. Pinus taeda, may be reminiscent of an evolutionary intermediate since they encode equal SDH and QDH activities. The second copy in Pinus taeda maintains specificity for shikimate similar to the activity found in the angiosperm SDH sister clade. The codon for a tyrosine residue within the active site displays a signature of positive selection at the node defining the QDH clade, where it changed to a glycine. Replacing the tyrosine with a glycine in a highly shikimate-specific angiosperm SDH is sufficient to gain some QDH function. Thus, very few mutations are necessary to facilitate the evolution of QDH genes. The two proteins from Pinus taeda are chosen to represent the post-duplication SDH and QDH clades from gymnosperms. The single-copy genes from Selaginella moellendorffii, Physcomitrella patens and Chlamydomonas reinhardtii are selected to represent the pre-duplication lycopod, bryophyte and green algal clades, respectively. Thr381 is conserved in most members across all SDH clades but was replaced under positive selection by Gly in the branch leading into the seed plant QDH clade) [Carrington 2018]; metabolism (link between reactions catalysed by the shikimate pathway enzyme dehydroquinate dehydratase (DQD)/shikimate dehydrogenase (SDH) and quinate dehydrogenase (QDH) involved in quinate metabolism. Shikimate is produced from dehydroquinate via a two-step reaction and subsequently channelled to downstream reactions in the pathway. Quinate is reversibly formed from a side branch of the shikimate pathway from dehydroquinate and may be converted to more structurally complex secondary metabolites or to dehydroquinate to fuel the shikimate pathway) [Carrington 2018]
Source tissue in Pinus taeda: needle (from current-year shoots of 20 years old trees, the youngest basal parts of needles) [Ossipov 2000]
Molecular weight in Pinus taeda: 35000 Da (two forms of the bifunctional quinate (shikimate) dehydrogenase, gel filtration) [Ossipov 2000]; 53000 Da (two forms of the bifunctional quinate (shikimate) dehydrogenase, gel filtration) [Ossipov 2000]
pH optimum in Pinus taeda: 7.7 (back reaction, dehydroquinate or dehydroshikimate and NADPH as substrates) [Ossipov 2000]; 10.3 (quinate or shikimate and NADP+ as substrates) [Ossipov 2000]
Temperature optimum in Pinus taeda: 20 °C (assay at) [Ossipov 2000]
Cloning in Pinus taeda: gene PintaQDH, detailed phylogenetic analysis and tree [Carrington 2018]
Purification in Pinus taeda: 3000fold, two forms of the bifunctional quinate (shikimate) dehydrogenase: P1 and P2 [Ossipov 2000]
Natural substrates and products in Pseudomonas putida: L-quinate + NAD+ -> 3-dehydroquinate + NADH + H+ [Peek 2013]; shikimate + NAD+ -> 3-dehydroshikimate + NADH + H+ [Peek 2013]
Substrates and products in Pseudomonas putida: shikimate + NADP+ -> 3-dehydroshikimate + NADPH + H+ (very low activity with NADP+) [Peek 2013]
Cofactors in Pseudomonas putida: in the RifI2 structure, the NADP+-specifying motif is replaced with Asp-Pro-Ser-Thr-Ala-Arg (residues 156-161). The side chain of Asp156 binds to the adenine ribose of NAD+, while its negative charge is predicted to repel the additional phosphate of NADP+. RifI2 possesses low apparent binding affinity for NADP+. Analysis of the cofactor-binding sites of the RifI2NAD+ complex and structure comparison, inportance of the invariant residue Asn193 in the cofactor-binding site, overview [Peek 2013]; NAD+ (the C-terminal domain of each protomer in the RifI2 asymmetric unit contains a bound molecule of NAD+, Cofactor binding structure and mechanism, detailed overview) [Peek 2013]; NADH [Peek 2013]
Metals and ions in Pseudomonas putida: divalent cations are not required for the activity of RifI2, as the reaction rate is not altered in the presence of 5 mM Ca2+, Mg2+, Mn2+, or Zn2+. Similarly, the reaction is not affected by the addition of 10 mM EDTA to chelate any endogenous divalent cations associated with the enzyme [Peek 2013]
KM in Pseudomonas putida: 0.43 mM for NAD+ (pH 8.8, 25°C, with quinate) [Peek 2013]; 0.71 mM for NAD+ (pH 8.8, 25°C, with shikimate) [Peek 2013]; 1.88 mM for L-quinate (pH 8.8, 25°C, with NAD+) [Peek 2013]; 2.18 mM for shikimate (pH 8.8, 25°C, with NADP+) [Peek 2013]; 2.65 mM for NADP+ (pH 8.8, 25°C, with shikimate) [Peek 2013]; 3.38 mM for shikimate (pH 8.8, 25°C, with NAD+) [Peek 2013]
kcat in Pseudomonas putida: 0.0055 s-1 for NAD+ (pH 8.8, 25°C, with quinate) [Peek 2013]; 0.0063 s-1 for L-quinate (pH 8.8, 25°C, with NAD+) [Peek 2013]; 0.022 s-1 for NADP+ (pH 8.8, 25°C, with shikimate) [Peek 2013]; 0.027 s-1 for shikimate (pH 8.8, 25°C, with NADP+) [Peek 2013]; 2.8 s-1 for NAD+ (pH 8.8, 25°C, with shikimate) [Peek 2013]; 3.9 s-1 for shikimate (pH 8.8, 25°C, with NAD+) [Peek 2013]
kcat/KM in Pseudomonas putida: 0.0034 mM-1 s-1 for L-quinate (pH 8.8, 25°C, with NAD+) [Peek 2013]; 0.0083 mM-1 s-1 for NADP+ (pH 8.8, 25°C, with shikimate) [Peek 2013]; 0.012 mM-1 s-1 for shikimate (pH 8.8, 25°C, with NADP+) [Peek 2013]; 0.013 mM-1 s-1 for NAD+ (pH 8.8, 25°C, with quinate) [Peek 2013]; 1.15 mM-1 s-1 for shikimate (pH 8.8, 25°C, with NAD+) [Peek 2013]; 3.95 mM-1 s-1 for NAD+ (pH 8.8, 25°C, with shikimate) [Peek 2013]
Function in Pseudomonas putida: enzyme RifI2 lacks a conserved C-terminal alpha-helix [Peek 2013]
Variants in Pseudomonas putida: N193D (site-directed mutagenesis, inactive mutant) [Peek 2013]; N193L (site-directed mutagenesis, inactive mutant) [Peek 2013]; N193Q (site-directed mutagenesis, the mutant shows reduced activity compared to the wild-type enzyme) [Peek 2013]; N193S (site-directed mutagenesis, the mutant shows reduced activity compared to the wild-type enzyme) [Peek 2013]
Subunits in Pseudomonas putida: dimer (distinct mode of dimerization in which the individual molecules interact in a back-to-front manner, overview. The molecules of the RifI2 dimer associate via hydrophobic interactions between residues on alpha-helix alpha8 of the first molecule and alpha10' of the second molecule. In addition, the side chain of Gln167 on apha-helix alpha8 forms a hydrogen bond with the guanidinium group of Arg243' on beta-strand beta10'. A second hydrogen bond to Arg243' may be made by Asn171. Asp53 and Arg56 on alpha-helix alpha2 bind the imidazole ring of His31' on alpha-helix alpha1') [Peek 2013]
Crystal structure in Pseudomonas putida: RifI2 X-ray diffraction structure determination and analysis at 2.15 A resolution, modelling [Peek 2013]
Cloning in Pseudomonas putida: recombinant expression of His6-tagged wild-type and mutant enzymes in Escherichia coli strain BL21 gold [Peek 2013]
Purification in Pseudomonas putida: recombinant His6-tagged wild-type and mutant enzymes from Escherichia coli strain BL21 gold by nickel affinity chromatography, dialysis, tag cleavage through TEV protease and removal by nickel affinity chromatography, followed by gel filtration [Peek 2013]
Natural substrates and products in Populus trichocarpa: L-quinate + NAD+ -> 3-dehydroquinate + NADH + H+ [Guo 2014]; the enzyme preferentially uses quinate as a substrate in vitro like a quinate dehydrogenase, EC 1.1.1.24, with only residual shikimate dehydrogenase, SDH, activity, cf. EC 1.1.1.25 [Guo 2014]; shikimate + NAD+ -> 3-dehydroshikimate + NADH + H+ [Guo 2014]
Cofactors in Populus trichocarpa: no activity with NADP+ [Guo 2014]; NAD+ [Guo 2014]
KM in Populus trichocarpa: Michaelis-Menten kinetics [Guo 2014]; 0.321 mM for L-quinate (with NAD+, isozyme Poptr3, pH 8.5, 22°C) [Guo 2014]; 0.334 mM for L-quinate (with NAD+, isozyme Poptr2, pH 8.5, 22°C) [Guo 2014]; 0.392 mM for shikimate (with NAD+, isozyme Poptr3, pH 8.5, 22°C) [Guo 2014]; 0.833 mM for shikimate (with NAD+, isozyme Poptr2, pH 8.5, 22°C) [Guo 2014]
Function in Populus trichocarpa: evolution (members of the same gene family encode enzymes with either shikimate or quinate dehydrogenase activity. Plant SDHs are generally more similar to bacterial SDH/QDH YdiB (25-30% similarity) than to bacterial SDH AroE (21-28%)) [Guo 2014]; metabolism (reactions comprising the shikimate/quinate cycle, overview) [Guo 2014]; the enzymes have Gly residues instead of Ser residues in the active sites. The Ser-to-Gly conversion ompared to SDHs may generate extra space in the inferred Poptr isozymes active sites that can accommodate the hydroxyl group at the C1 position of quinate [Guo 2014]; physiological function (quinate and its derivatives are protective secondary metabolites, quinate is an astringent feeding deterrent that can be formed in a single step reaction from 3-dehydroquinate catalyzed by quinate dehydrogenase) [Guo 2014]
Source tissue in Populus trichocarpa: bark (Poptr3 and Poptr4) [Guo 2014]; leaf (Poptr4) [Guo 2014]; Poptr4 shows a distinct expression pattern with predominant expression in leaves, seedlings, and stomata and some expression in bark and differentiating tissues. Isozyme expression profiles, overview [Guo 2014]; root (Poptr2 and Poptr3 are highly expressed in roots and root tips, respectively) [Guo 2014]; seedling (Poptr4) [Guo 2014]; stem (Poptr3 is highly expressed in bark and some vascular tissues) [Guo 2014]; stoma (Poptr4) [Guo 2014]
pH optimum in Populus trichocarpa: 8.5-9.5 [Guo 2014]
Temperature optimum in Populus trichocarpa: 22 °C (assay at room temperature) [Guo 2014]
Cloning in Populus trichocarpa: recombinant expression of His6-tagged isozymes in Escherichia coli strain M15 [Guo 2014]
Purification in Populus trichocarpa: recombinant His6-tagged isozymes from Escherichia coli strain M15 by nickel affinity chromatography [Guo 2014]
Substrates and products in Pseudomonas putida KT2440: L-quinate + NAD+ <=> 3-dehydroquinate + NADH + H+ [Singh 2008]; broad extent to which the SDH enzyme superfamily has diversified. 5 evolutionarily distinct SDH homologs in the genome of the common soil-inhabiting bacterium, Pseudomonas putida KT2440 [Singh 2008]; quinate + NAD(P)+ -> 3-dehydroquinate + NAD(P)H + H+ [Singh 2008]; shikimate + NAD(P)+ -> 3-dehydroshikimate + NAD(P)H + H+ [Singh 2008]; shikimate + NAD+ <=> 3-dehydroshikimate + NADH + H+ [Singh 2008]
Cofactors in Pseudomonas putida KT2440: NAD(P)+ [Singh 2008]
KM in Pseudomonas putida KT2440: 0.572 mM for NAD+ (in the presence of shikimate) [Singh 2008]; 0.783 mM for quinate (in the presence of 2 mM NAD+) [Singh 2008]; 1.083 mM for NAD+ (in the presence of quinate) [Singh 2008]; 4.2 mM for shikimate (in the presence of 2 mM NAD+) [Singh 2008]
kcat in Pseudomonas putida KT2440: 37.7 s-1 for quinate (in the presence of 2 mM NAD+) [Singh 2008]; 55.7 s-1 for shikimate (in the presence of 2 mM NAD+) [Singh 2008]; 55.7 s-1 for NAD+ (in the presence of quinate) [Singh 2008]; 61.1 s-1 for NAD+ (in the presence of shikimate) [Singh 2008]
Storage in Pseudomonas putida KT2440: 4°C, 10 mM Tris-HCl buffer, pH 7.5, 500 mM NaCl, 5% glycerol [Singh 2008]; 4°C, 10 mM TrisHCl buffer, pH 7.5, 500 mM NaCl, 5% glycerol [Singh 2008]
Cloning in Pseudomonas putida KT2440: five putative SDH-encoding genes amplified and cloned into either a modified pET28a vector or the p15TVLIC vector, a ligation-independent vector due to incompatible cloning sites between the insert and pET28.3. Expressed in either the Escherichia coli strain BL21 gold (p15TV-LIC constructs) or the Escherichia coli BL21CodonPlus (pET28.3constructs) [Singh 2008]
Purification in Pseudomonas putida KT2440: by nickel-nitrilotriacetic acid affinity chromatography [Singh 2008]
Natural substrates and products in Nicotiana tabacum: quinate + NAD+ <=> 3-dehydroquinate + NADH + H+ [Gritsunov 2018]; shikimate + NAD+ <=> 3-dehydroshikimate + NADH + H+ [Gritsunov 2018]
Substrates and products in Nicotiana tabacum: NAD+-utilizing QDHs are more active with quinate than with shikimate [Gritsunov 2018]
Cofactors in Nicotiana tabacum: NAD+ [Gritsunov 2018]; NADH [Gritsunov 2018]
KM in Nicotiana tabacum: 0.107 mM for quinate (with NAD+, pH and temperature not specified in the publication) [Gritsunov 2018]; 0.314 mM for NAD+ (with shikimate, pH and temperature not specified in the publication) [Gritsunov 2018]; 0.565 mM for NAD+ (with quinate, pH and temperature not specified in the publication) [Gritsunov 2018]
kcat in Nicotiana tabacum: 3.8 s-1 for NAD+ (with shikimate, pH and temperature not specified in the publication) [Gritsunov 2018]; 16.2 s-1 for quinate (with NAD+, pH and temperature not specified in the publication) [Gritsunov 2018]; 20.8 s-1 for NAD+ (with quinate, pH and temperature not specified in the publication) [Gritsunov 2018]
kcat/KM in Nicotiana tabacum: 12.1 mM-1 s-1 for NAD+ (with shikimate, pH and temperature not specified in the publication) [Gritsunov 2018]; 36.8 mM-1 s-1 for NAD+ (with quinate, pH and temperature not specified in the publication) [Gritsunov 2018]; 151.4 mM-1 s-1 for quinate (with NAD+, pH and temperature not specified in the publication) [Gritsunov 2018]
Function in Nicotiana tabacum: evolution (plant QDHs arose directly from bifunctional dehydroquinate dehydratase-shikimate dehydrogenases (DHQD-SDHs) through different convergent evolutionary events, detailed phylogenetic analysis, overview. Eudicot and conifer QDHs arose early in vascular plant evolution whereas Brassicaceae QDHs emerged late, process of recurrent evolution of QDH. This family of proteins independently evolved NAD+ and NADP+ specificity in eudicots. The acquisition of QDH activity by these proteins is accompanied by the inactivation or functional evolution of the DHQD domain, as verified by enzyme activity assays and as reflected in the loss of key DHQD active site residues) [Gritsunov 2018]; only four amino acid residues likely to contribute to specificity for one substrate instead of the other, namely S336, S338, T381 and Y550, all of which would be in the direct vicinity of the quinate C1-hydroxyl. Amino acid S336 has previously been shown by mutational analysis to be critical for shikimate binding. The size of the amino acid side chain at position 381 is a key determinant of substrate specificity [Gritsunov 2018]
Source tissue in Nicotiana tabacum: gene expression analysis [Gritsunov 2018]
Cloning in Nicotiana tabacum: gene expression analysis, phylogenetic analysis [Gritsunov 2018]
Natural substrates and products in Brassica napus: quinate + NADP+ <=> 3-dehydroquinate + NADPH + H+ [Gritsunov 2018]; shikimate + NADP+ <=> 3-dehydroshikimate + NADPH + H+ [Gritsunov 2018]
Cofactors in Brassica napus: NADP+ [Gritsunov 2018]; NADPH [Gritsunov 2018]
KM in Brassica napus: 0.189 mM for quinate (with NAD+, pH and temperature not specified in the publication) [Gritsunov 2018]; 0.271 mM for NADP+ (with shikimate, pH and temperature not specified in the publication) [Gritsunov 2018]; 0.438 mM for NADP+ (with quinate, pH and temperature not specified in the publication) [Gritsunov 2018]
kcat in Brassica napus: 7 s-1 for NADP+ (with quinate, pH and temperature not specified in the publication) [Gritsunov 2018]; 8.5 s-1 for quinate (with NAD+, pH and temperature not specified in the publication) [Gritsunov 2018]; 8.6 s-1 for NADP+ (with shikimate, pH and temperature not specified in the publication) [Gritsunov 2018]
kcat/KM in Brassica napus: 15.98 mM-1 s-1 for NADP+ (with quinate, pH and temperature not specified in the publication) [Gritsunov 2018]; 31.73 mM-1 s-1 for NADP+ (with shikimate, pH and temperature not specified in the publication) [Gritsunov 2018]; 44.97 mM-1 s-1 for quinate (with NAD+, pH and temperature not specified in the publication) [Gritsunov 2018]
Function in Brassica napus: evolution (plant QDHs arose directly from bifunctional dehydroquinate dehydratase-shikimate dehydrogenases (DHQD-SDHs) through different convergent evolutionary events, detailed phylogenetic analysis, overview. Eudicot and conifer QDHs arose early in vascular plant evolution whereas Brassicaceae QDHs emerged late, process of recurrent evolution of QDH. This family of proteins independently evolved NAD+ and NADP+ specificity in eudicots. The acquisition of QDH activity by these proteins is accompanied by the inactivation or functional evolution of the DHQD domain, as verified by enzyme activity assays and as reflected in the loss of key DHQD active site residues) [Gritsunov 2018]; only four amino acid residues likely to contribute to specificity for one substrate instead of the other, namely S336, S338, T381 and Y550, all of which would be in the direct vicinity of the quinate C1-hydroxyl. Amino acid S336 has previously been shown by mutational analysis to be critical for shikimate binding. The size of the amino acid side chain at position 381 is a key determinant of substrate specificity [Gritsunov 2018]
Source tissue in Brassica napus: gene expression analysis [Gritsunov 2018]
Cloning in Brassica napus: gene expression analysis, phylogenetic analysis [Gritsunov 2018]

Enzyme: EC 1.1.1.282: quinate/shikimate dehydrogenase [NAD(P)+].
Protein in Solanum lycopersicum: A0A3Q7H2B2, LOC101258500 (A0A3Q7IET9) [Gritsunov 2018]
Names used in Solanum lycopersicum: cf. EC 4.2.1.10 [Gritsunov 2018]; NAD+ cofactor-specific QDH [Gritsunov 2018]; NADP+ cofactor-specific QDH [Gritsunov 2018]; NADP+-specific DHQD-QDH [Gritsunov 2018]; QDH [Gritsunov 2018]; quinate dehydrogenase [Gritsunov 2018]
Protein in Rhodococcus rhodochrous: studied in [Bruce 1990]
Protein in Pinus taeda: 20 years old [Ossipov 2000]; studied in [Carrington 2018]
Names used in Pinus taeda: PintaQDH [Carrington 2018]; QDH [Carrington 2018]
Protein in Pseudomonas putida: PP_2608 (Q88JP1) [Peek 2013]
Names used in Pseudomonas putida: RifI2 [Peek 2013]; SDH/QDH [Peek 2013]
Protein in Populus trichocarpa: trees grown in a field at the University of Victoria [Guo 2014]
Names used in Populus trichocarpa: Poptr2 [Guo 2014]; Poptr3 [Guo 2014]; Poptr4 [Guo 2014]; SDH/QDH [Guo 2014]; shikimate/quinate dehydrogenase [Guo 2014]
Protein in Pseudomonas putida KT2440: PP_3768 (Q88GF6), PP_2608 (Q88JP1), aroE (Q88K85) [Singh 2008]
Names used in Pseudomonas putida KT2440: rifI [Singh 2008]; SDH [Singh 2008]; sdhL [Singh 2008]; YdiB [Singh 2008]
Protein in Nicotiana tabacum: studied in [Gritsunov 2018]
Names used in Nicotiana tabacum: QDH [Gritsunov 2018]; quinate dehydrogenase [Gritsunov 2018]
Protein in Brassica napus: studied in [Gritsunov 2018]
Names used in Brassica napus: QDH [Gritsunov 2018]; quinate dehydrogenase [Gritsunov 2018]

References:
[Bruce 1990] Bruce, N.C.; Cain, R.B. Hydroaromatic metabolism in Rhodococcus rhodochrous: purification and characterization of its NAD-dependent quinate dehydrogenase (1990), Arch. Microbiol., 154, 179-186.
[Ossipov 2000] Ossipov, V.; Bonner, C.; Ossipova, S.; Jensen, R. Broad-specificity quinate (shikimate) dehydrogenase from Pinus taeda needles (2000), Plant Physiol. Biochem., 38, 923-928.
[Singh 2008] Singh, S.; Stavrinides, J.; Christendat, D.; Guttman, D.S. A phylogenomic analysis of the shikimate dehydrogenases reveals broadscale functional diversification and identifies one functionally distinct subclass (2008), Mol. Biol. Evol., 25, 2221-2232.
[Peek 2013] Peek, J.; Garcia, C.; Lee, J.; Christendat, D. Insights into the function of RifI2: structural and biochemical investigation of a new shikimate dehydrogenase family protein (2013), Biochim. Biophys. Acta, 1834, 516-523.
[Guo 2014] Guo, J.; Carrington, Y.; Alber, A.; Ehlting, J. Molecular characterization of quinate and shikimate metabolism in Populus trichocarpa (2014), J. Biol. Chem., 289, 23846-23858.
[Gritsunov 2018] Gritsunov, A.; Peek, J.; Diaz Caballero, J.; Guttman, D.; Christendat, D. Structural and biochemical approaches uncover multiple evolutionary trajectories of plant quinate dehydrogenases (2018), Plant J., 95, 812-822 .
[Carrington 2018] Carrington, Y.; Guo, J.; Le, C.H.; Fillo, A.; Kwon, J.; Tran, L.T.; Ehlting, J. Evolution of a secondary metabolic pathway from primary metabolism shikimate and quinate biosynthesis in plants (2018), Plant J., 95, 823-833 .